# HGF overexpression
KEGG variant 3082v1, Homo sapiens
Type: Gain of function
Gene: HGF  hepatocyte growth factor isoform 1 preproprotein

Variations
- overexpression

Networks
- ERK signaling (cancer) (nt06210)
- PI3K signaling (cancer) (nt06214)
- Hepatocellular carcinoma (nt06263)
- PI3K signaling (nt06530)

Diseases
- Hepatocellular carcinoma (H00048)

References
- Breuhahn K et al. Dysregulation of growth factor signaling in human hepatocellular carcinoma. Oncogene 25:3787-800 (2006) doi:10.1038/sj.onc.1209556
- Minguez B et al. Pathogenesis of hepatocellular carcinoma and molecular therapies. Curr Opin Gastroenterol 25:186-94 (2009) doi:10.1097/MOG.0b013e32832962a1
- Whittaker S et al. The role of signaling pathways in the development and treatment of hepatocellular carcinoma. Oncogene 29:4989-5005 (2010) doi:10.1038/onc.2010.236
